Protein: Insr (insulin receptor)
Species: Mus musculus
Database: PhosphoSitePlus regulatory sites
Protein type: EC 2.7.10.1; KINASE; Kinase, protein; Membrane protein, integral; Protein kinase, TK; Protein kinase, tyrosine (receptor)
UniProt: P15208

Modified sites with a known effect (6):
- Y989 phosphorylation: YASSNPEyLSASDVF | function: molecular association, regulation | process: cell differentiation, induced | protein binding: IRS2 (induced); IRS1 (induced) | PMID 34694913; 35074429
- Y1001 phosphorylation: DVFPSSVyVPDEWEV | process: signaling pathway regulation | note: Rictor/mTORC2 signaling in energy metabolism in fat cells | PMID 20332342
- Y1175 phosphorylation: FGMTRDIyETDYYRK | domain PK_Tyr_Ser-Thr | process: cell cycle regulation; cell motility, altered | PMID 18515860
- T1177 phosphorylation: MTRDIYEtDYYRKGG | domain PK_Tyr_Ser-Thr | function: enzymatic activity, inhibited; phosphorylation | process: signaling pathway regulation | note: inhibits PDE3B activity, induces PKA activity, induces phosphorylation of perilipin, HSL, and ATGL, leads to insulin resistance | PMID 33411692
- Y1179 phosphorylation: RDIYETDyYRKGGKG | domain PK_Tyr_Ser-Thr | function: phosphorylation; enzymatic activity, induced | process: cell cycle regulation; cell motility, altered; signaling pathway regulation | note: AKT/mTOR pathway; Insulin receptor signaling;  induces AKT phosphorylation | PMID 18515860; 19138937; 36241662; 36408842
- Y1180 phosphorylation: DIYETDYyRKGGKGL | domain PK_Tyr_Ser-Thr | function: enzymatic activity, induced; phosphorylation | process: signaling pathway regulation | note: Insulin receptor signaling;  induces AKT phosphorylation | PMID 36241662; 36408842
